Type: peptide

Targets:
1. RXFP4 [Rxfp4] (agonist, full agonist; pIC50 9.2-9.3; mouse; PMID 24188028, 26824523, 27888281)
2. RXFP4 [Rxfp4] (agonist, full agonist; pEC50 7.8-9.4; mouse; PMID 27243554, 27888281)
3. RXFP4 [Rxfp4] (agonist, full agonist; pKi 8.5-8.8; mouse; PMID 24188028, 26824523)

Ligand: INSL5